SynGO synapse annotation of Dvl1
Organism: Mus musculus
Type: Gene Ontology causal activity model
Rationale: Dvl1 was detected in Liquid chromatography-mass spectrometry results of LDCVs. Figure 3B: Post-embedding immunogold (inset) staining against Dvl1 displays localisation on the surface of LDCV. Figure 4: Dvl1-myc was transfected in PC12 cells, immunostaining demonstrates Dvl1 localisation on vesicular structures indicating that Dvl1 is a vesicular protein. Figure 3A and S2D: Fzd8 immunoreaction was present on LDCVs and did not colocalise with SP or CGRP (DCV markers) indicating that LDCVs might have another subset that does not have SP or CGRP. 18/01/2021 Dnyanada: The paper does not provide any information on the specificity of the antibody used.. Experimental description: No mention of mouse strain used ...Authors were contacted for retrieving this information (15/05/2020 Dnyanada, [e-mail address])

Annotated activities:
1. activity of Dvl1 [PMID 21321602]
   occurs in: neuronal dense core vesicle (part of spinal cord) [PMID 21321602]

Gene products: Dvl1